Caption: (A) Formation of alkyl nickel(I) intermediate through OSET, SCS, P.T., and radical addition. (B) Alkyl nickel(I)-mediated asymmetric C─C bond formation. Dashed line denotes the unfavored SH2 reaction pathway. 3D structures of TS-3S and TS-3R are shown. All energies were calculated at M06/6–311 + G(d,p)–SDD (for Ni)/SMD(DMA)//B3LYP-D3(BJ)/6-31G(d)–LANL2DZ (for Ni) level of theory
Paper: Ni-catalyzed enantioselective synthesis of β-aminoboronates via spin-center shift and proton transfer. Yahao Wang, et al. Sci Adv. 2025 Oct 31;11(44). PMC12577675, F6
Pathway figure: DFT calculations
